Pathway figure: Proposed mechanisms for ischemia/reperfusion injury and for microvascular protection elicited by n-3 polyunsaturated fatty acids (n-3 PUFA)
Paper: n-3 PUFA Induce Microvascular Protective Changes During Ischemia/Reperfusion. Maria das Graças Coelho de Souza, et al. Lipids. 2015;50:23-37. PMC4282880, F7
Candidate Homo sapiens genes, from OCR of the figure and alias matching: COX17, COX4I2, COX15, COX7B2, COX8A, COX10, COX4I1, COX11, COX6A1, COX8C, COX5A, COX5B, LTB, NFKB1, COX6B2, LOX, COX6A2, FOXC1, COX7A1, COX7A2, COX6B1, COX7B

Caption: Proposed mechanisms for ischemia/reperfusion injury and for microvascular protection elicited by n-3 polyunsaturated fatty acids (n-3 PUFA). a During ischemia/reperfusion, phospholipase A2 is activated and releases lyso PAF factor), the precursor of platelet activating factor (PAF) and arachidonic acid (ARA) from membrane phospholipids of leukocytes and endothelial cells. ARA is then converted to pro-inflammatory prostaglandins by cyclooxygenase (COX) and leukotrienes by (lipoxygenase). Leukotriene B4 (LTB4) and PAF elicit the disruption of the endothelial cell barrier with a consequent increase in macromolecular permeability. PAF and LTB4 also induce an increase in leukocyte-endothelium interactions. Simultaneously, an increase in nicotinamide adenine dinucleotide phosphate (NADPH) oxidase activity occurs in endothelial cells and in leukocytes. The excessive ROS production causes a depletion of NO and activates the nuclear factor-κB (NF-κB). Reduced NO bioavailability results in an impairment of endothelium dependent vasodilation, an increase in leukocyte rolling, adhesion and transmigration. In the interstitium, the leukocytes release toxic metabolites and proteolytic enzymes, which induce parenchymal cell death; b Chronic oral treatment with n-3 PUFA results in their incorporation in membrane phospholipids. The lyso-PAF generation is inhibited, interrupting the pathway for PAF synthesis. PLA2 releases only eicosapentaenoic acid (EPA) and docosahexaenoic acid (DHA). Subsequently they are converted to prostanoids and leukotrienes with less inflammatory activities by COX and LOX, respectively. In the absence of PAF and LTB4, reduction of microvascular permeability occurs. EPA and DHA downregulate NADPH oxidase activity and neutralize ROS directly, reducing ROS concentration. A decrease in ROS concentration inhibits NF-κB activation and increases NO bioavailability. Consequently, an improvement of endothelium dependent vasodilation, inhibition of leukocyte-endothelium interactions and subsequent tissue damage occur
